Regulated entity: uridine
Type: small molecule
Organism: Homo sapiens
Identifier: CHEBI:16704

Curated causal relations that act on it:
CDA (Cytidine deaminase) up-regulates the quantity of uridine (small molecule) by chemical modification.
  Evidence (PMID 24183806; Homo sapiens): Cytidine deaminase (CDA, cytidine/2′-deoxycytidine aminohydrolase; EC 3.5.4.5, gene map locus 1p36.2-p35) is an enzyme of the pyrimidine salvage pathways, which catalyzes the formation of uridine and 2′-deoxyuridine by hydrolytic deamination of cytidine and 2′deoxycytidine, respectively.

UPP1 (Uridine phosphorylase 1) up-regulates the quantity of uridine (small molecule) by chemical modification.
  Evidence (PMID 21855639; Homo sapiens): Uridine phosphorylase (UPP) catalyzes the reversible conversion of uridine to uracil and ribose-1-phosphate and plays an important pharmacological role in activating fluoropyrimidine nucleoside chemotherapeutic agents such as 5-fluorouracil and capecitabine. Most vertebrate animals, including humans, possess two homologs of this enzyme (UPP1 & UPP2), of which UPP1 has been more thoroughly studied and is better characterized

UPP2 (Uridine phosphorylase 2) up-regulates the quantity of uridine (small molecule) by chemical modification.
  Evidence (PMID 21855639; Homo sapiens): Uridine phosphorylase (UPP) catalyzes the reversible conversion of uridine to uracil and ribose-1-phosphate and plays an important pharmacological role in activating fluoropyrimidine nucleoside chemotherapeutic agents such as 5-fluorouracil and capecitabine. Most vertebrate animals, including humans, possess two homologs of this enzyme (UPP1 & UPP2), of which UPP1 has been more thoroughly studied and is better characterized

uracil (small molecule) up-regulates the quantity of uridine (small molecule) as its precursor.
  Evidence (PMID 21855639; Homo sapiens): Uridine phosphorylase (UPP) catalyzes the reversible conversion of uridine to uracil and ribose-1-phosphate and plays an important pharmacological role in activating fluoropyrimidine nucleoside chemotherapeutic agents such as 5-fluorouracil and capecitabine. Most vertebrate animals, including humans, possess two homologs of this enzyme (UPP1 & UPP2), of which UPP1 has been more thoroughly studied and is better characterized

UCK1 (Uridine-cytidine kinase 1) down-regulates the quantity of uridine (small molecule) by chemical modification.
  Evidence (PMID 27239701; Homo sapiens): Uridine-cytidine kinase (UCK) is a pyrimidine ribonucleoside kinase that catalyses the first step of the pyrimidine salvage pathway, the phosphorylation of uridine and cytidine to UMP and CMP, respectively.

UCK2 (Uridine-cytidine kinase 2) down-regulates the quantity of uridine (small molecule) by chemical modification.
  Evidence (PMID 27239701; Homo sapiens): Uridine-cytidine kinase (UCK) is a pyrimidine ribonucleoside kinase that catalyses the first step of the pyrimidine salvage pathway, the phosphorylation of uridine and cytidine to UMP and CMP, respectively.

UCKL1 (Uridine-cytidine kinase-like 1) down-regulates the quantity of uridine (small molecule) by chemical modification.
  Evidence (PMID 35583288; Homo sapiens): Uridine-cytidine kinase like-1 (UCKL-1) is a largely uncharacterized protein with high sequence similarity to other uridine-cytidine kinases (UCKs). UCKs play an important role in the pyrimidine salvage pathway, catalyzing the phosphorylation of uridine and cytidine to UMP and CMP, respectively.